9-hydroxy-12-oxo-10(E)-dodecenoic acid
Homo sapiens, Comparative Toxicogenomics Database, MeSH C119006

9-hydroxy-12-oxo-10(E)-dodecenoic acid binds to protein:
- APOA1 (PMID 18778096)
